MNXR123902: TCEREDCHLOR-RXN.c

Reaction: trichloroethene (MNXM1198) + a reduced two electron carrier (MNXM36) = (Z)-1,2-dichloroethene (MNXM3235) + chloride (MNXM735978) + Acceptor (MNXM8975)
Not balanced or not checked.
Compounds:
- trichloroethene (MNXM1198; chebi:16602), C2HCl3, charge 0, SMILES ClC=C(Cl)Cl
- a reduced two electron carrier (MNXM36; metacycM:Donor-H2), H4*, charge 0, SMILES [H][*]([H])([H])[H]
- (Z)-1,2-dichloroethene (MNXM3235; chebi:28805), C2H2Cl2, charge 0, SMILES Cl/C=C\Cl
- chloride (MNXM735978; chebi:17996), Cl, charge -1, SMILES [Cl-]
- Acceptor (MNXM8975; keggC:C00028)
EC numbers: 1.21.99.5 (tetrachloroethene reductive dehalogenase); 1.21.99.M1; 1.97.1.-

The same reaction in each source database:
- MetaCyc TCEREDCHLOR-RXN: cis-1,2-dichloroethene + chloride + an oxidized electron carrier + H+ <= trichloroethene + a reduced two electron carrier
- ModelSEED rxn27278 (TCEREDCHLOR-RXN.c): TCE + Donor-H2 = H+ + Cl- + cis-1,2-Dichloroethene + Acceptor
- ModelSEED rxn27279 (TCEREDCHLOR-RXN.e): TCE + Donor-H2 = H+ + Cl- + cis-1,2-Dichloroethene + Acceptor
- ModelSEED rxn27280 (TCEREDCHLOR-RXN.p): TCE + Donor-H2 = H+ + Cl- + cis-1,2-Dichloroethene + Acceptor
